CD180: pathway-derived functional interactions
Reactome functional interaction network. Organism: Homo sapiens.

CD180 inhibits (-) [inhibition] CD14, LY96, TLR4.
CD180 is functionally linked, without direction, to [same complex] LY86.